Organism: Homo sapiens

Regulation collected from pathway and interaction resources:
- TNFSF10 (Tumor necrosis factor ligand superfamily member 10) activates [this gene product] [CellPhoneDB, CellTalkDB, DIP, DLRP, Fantom5, HINT, HPMR, HPRD, ICELLNET, KEGG, Lit-BM-17, Ramilowski2015, SPIKE, STRING, UniProt, Wang, connectomeDB2020, iTALK; PMID 9242610, 9430226, 9382840, 20103630, 11239407, 943]
- TP53 (Cellular tumor antigen p53) activates [this gene product] [LRdb, SPIKE, Wang; PMID 16230375]
- Signalling regulators without a cited paper, each activates [this gene product]: CCL20 [KEGG]
- FOXP3 (Forkhead box protein P3) regulates transcription of [this gene product] [HTRIdb; PMID 20554955]
- TP53 (Cellular tumor antigen p53) induces transcription of [this gene product] [DoRothEA-A, DoRothEA-reviews, ExTRI, HTRI, HTRIdb, DoRothEA confidence A; PMID 16230375]

Intercellular roles and location: cell surface, extracellular, intracellular, plasma membrane, plasma membrane transmembrane, receptor, transmembrane, transmembrane predicted

Target: TNFRSF10D
Identifier: Q9UBN6
Protein name: Tumor necrosis factor receptor superfamily member 10D